Curated chemical-gene interactions, Comparative Toxicogenomics Database
Organism: Homo sapiens

The compound analog results in decreased activity of protein:
- TYMS (PMID 2909728)

Compound: Pteroylpolyglutamic Acids (MeSH D011624)
